Automatic matches of the figure's words to Homo sapiens gene names (unchecked): MTOR, NLRP3, BDNF, IGF1

Caption: The role and mechanisms played by Irisin in cerebrovascular injury and post‐stroke depression. In ischaemic stroke: (1) Irisin preserves mitochondrial homeostasis by regulating mitochondrial dynamics proteins, thereby suppressing cellular apoptosis. (2) Irisin inhibits ROS‐NLRP3 activation, mitigating neuronal damage. (3) By activating the PI3K/AKT/mTOR signalling pathway, Irisin attenuates ROS production and alleviates oxidative stress‐induced neuronal injury. In haemorrhagic stroke: (1) Irisin promotes the transition of microglia from the M1 phenotype to the M2 phenotype, suppressing inflammatory responses triggered by astrocyte activation. (2) Irisin modulates the phosphorylation of AKT and ERK1/2, resulting in the downregulation of TNF‐α and IL‐6 mRNA expression. (3) Additionally, Irisin inhibits the activation of the MAPK pathway, reducing NF‐κB activation. In post‐stroke depression: (1) Irisin enhances the expression of brain‐derived neurotrophic factor (BDNF) and insulin‐like growth factor‐1 (IGF‐1) in the brain, suppressing inflammatory signalling molecules. (2) Irisin also ameliorates mitochondrial damage, thereby blocking NLRP3 inflammatory responses. The figure was created using Figdraw
Paper: Irisin, the Myokine: Guardian and Mediator in Cardiovascular System. Tian Lan, et al. Endocrinol Diabetes Metab. 2025 Nov;8(6). PMC12628017, F8
Pathway figure: Role and mechanisms played by Irisin in cerebrovascular injury and post‐stroke depression
